RHEA:33191: 1-acylglycerophosphoserine O-acyltransferase

Enzyme classification: EC 2.3.1.n6, 1-acylglycerophosphoserine O-acyltransferase
Equation: a 1-acyl-sn-glycero-3-phospho-L-serine + an acyl-CoA = a 1,2-diacyl-sn-glycero-3-phospho-L-serine + CoA
Participants:
- a 1-acyl-sn-glycero-3-phospho-L-serine [1-acyl-sn-glycero-3-phosphoserine(1−)]: CHEBI:64379; formula C7H12NO9PR, charge -1; SMILES *C(=O)OC[C@@H](O)COP(=O)([O-])OC[C@H]([NH3+])C(=O)[O-]
- an acyl-CoA [acyl-CoA(4−)]: CHEBI:58342; formula C22H31N7O17P3SR, charge -4; SMILES [1*]C(=O)SCCNC(=O)CCNC(=O)[C@H](O)C(C)(C)COP(=O)([O-])OP(=O)([O-])OC[C@H]1O[C@@H](n2cnc3c(N)ncnc32)[C@H](O)[C@@H]1OP(=O)([O-])[O-]
- a 1,2-diacyl-sn-glycero-3-phospho-L-serine [3-sn-phosphatidyl-L-serine(1−)]: CHEBI:57262; formula C8H11NO10PR2, charge -1; SMILES *C(=O)OC[C@H](COP(=O)([O-])OC[C@H]([NH3+])C(=O)[O-])OC(*)=O
- CoA [coenzyme A(4−)]: CHEBI:57287; formula C21H32N7O16P3S, charge -4; SMILES CC(C)(COP(=O)([O-])OP(=O)([O-])OC[C@H]1O[C@@H](n2cnc3c(N)ncnc32)[C@H](O)[C@@H]1OP(=O)([O-])[O-])[C@@H](O)C(=O)NCCC(=O)NCCS
Reaction SMILES (left to right): *C(=O)OC[C@@H](O)COP(=O)([O-])OC[C@H]([NH3+])C(=O)[O-].[1*]C(=O)SCCNC(=O)CCNC(=O)[C@H](O)C(C)(C)COP(=O)([O-])OP(=O)([O-])OC[C@H]1O[C@@H](N2C=NC3=C2N=CN=C3N)[C@H](O)[C@@H]1OP(=O)([O-])[O-]>>*C(=O)OC[C@H](COP(=O)([O-])OC[C@H]([NH3+])C(=O)[O-])OC(*)=O.CC(C)(COP(=O)([O-])OP(=O)([O-])OC[C@H]1O[C@@H](N2C=NC3=C2N=CN=C3N)[C@H](O)[C@@H]1OP(=O)([O-])[O-])[C@@H](O)C(=O)NCCC(=O)NCCS
Status: approved, chemically balanced.
Gene Ontology function: GO:0106263 1-acylglycerophosphoserine O-acyltransferase activity
Cross-references: Reactome R-HSA-1482636.2
General form of 9 reaction(s):
- 1-(9Z-octadecenoyl)-sn-glycero-3-phospho-L-serine + (9Z)-hexadecenoyl-CoA = 1-(9Z-octadecenoyl)-2-(9Z-hexadecenoyl)-sn-glycero-3-phospho-L-serine + CoA (RHEA:37399)
- 1-(9Z-octadecenoyl)-sn-glycero-3-phospho-L-serine + octadecanoyl-CoA = 1-(9Z-octadecenoyl)-2-octadecanoyl-sn-glycero-3-phospho-L-serine + CoA (RHEA:37403)
- 1-(9Z-octadecenoyl)-sn-glycero-3-phospho-L-serine + hexadecanoyl-CoA = 1-(9Z)-octadecenoyl-2-hexadecanoyl-sn-glycero-3-phosphoserine + CoA (RHEA:37415)
- 1-hexadecanoyl-sn-glycero-3-phospho-L-serine + (9Z)-octadecenoyl-CoA = 1-hexadecanoyl-2-(9Z-octadecenoyl)-sn-glycero-3-phospho-L-serine + CoA (RHEA:37531)
- 1-hexadecanoyl-sn-glycero-3-phospho-L-serine + (5Z,8Z,11Z,14Z)-eicosatetraenoyl-CoA = 1-hexadecanoyl-2-(5Z,8Z,11Z,14Z-eicosatetraenoyl)-sn-glycero-3-phospho-L-serine + CoA (RHEA:37539)
- a 1-acyl-sn-glycero-3-phospho-L-serine + (9Z,12Z)-octadecadienoyl-CoA = 1-acyl-2-(9Z,12Z-octadecadienoyl)-sn-glycero-3-phospho-L-serine + CoA (RHEA:37567)
- a 1-acyl-sn-glycero-3-phospho-L-serine + (5Z,8Z,11Z,14Z)-eicosatetraenoyl-CoA = 1-acyl-2-(5Z,8Z,11Z,14Z-eicosatetraenoyl)-sn-glycero-3-phospho-L-serine + CoA (RHEA:37571)
- a 1-acyl-sn-glycero-3-phospho-L-serine + (9Z)-octadecenoyl-CoA = 1-acyl-2-(9Z-octadecenoyl)-sn-glycero-3-phospho-L-serine + CoA (RHEA:37735)
- a 1-acyl-sn-glycero-3-phospho-L-serine + (9Z)-hexadecenoyl-CoA = 1-acyl-2-(9Z)-hexadecenoyl-sn-glycero-3-phosphoserine + CoA (RHEA:37739)

Enzymes curated in Swiss-Prot (19 proteins, 10 organisms):
- Arabidopsis thaliana (Mouse-ear cress): LPCAT1, Lysophospholipid acyltransferase 1 (F4IDU4; physiological direction left-to-right; experimental; PMID:18154737); LPEAT1, Lysophospholipid acyltransferase LPEAT1 (Q8L7R3; physiological direction left-to-right; experimental; PMID:19445718); LPEAT2, Lysophospholipid acyltransferase LPEAT2 (Q8S8S2; physiological direction left-to-right; experimental; PMID:19445718); LPCAT2, Lysophospholipid acyltransferase 2 (Q9CAN8; physiological direction left-to-right; experimental; PMID:18154737)
- Caenorhabditis elegans: mboa-6, Lysophospholipid acyltransferase 5 (O01925; experimental; PMID:18782225)
- Drosophila melanogaster (Fruit fly): oys, Lysophospholipid acyltransferase 6 (Q6NN55; physiological direction left-to-right; experimental; PMID:19864461); frj, Membrane-bound acylglycerophosphatidylinositol O-acyltransferase frj (Q9VMD5; physiological direction left-to-right; experimental; PMID:19864461); nes, Lysophospholipid acyltransferase 5 (Q9VVX5; physiological direction left-to-right; experimental; PMID:19864461)
- Homo sapiens (Human): LPCAT4, Lysophospholipid acyltransferase LPCAT4 (Q643R3; physiological direction left-to-right; experimental; PMID:18458083); LPCAT3, Lysophospholipid acyltransferase 5 (Q6P1A2; physiological direction left-to-right; experimental; PMID:18195019, PMID:18772128, PMID:18782225); MBOAT1, Membrane-bound glycerophospholipid O-acyltransferase 1 (Q6ZNC8; physiological direction left-to-right; experimental; PMID:18772128)
- Mus musculus (Mouse): Lpcat4, Lysophospholipid acyltransferase LPCAT4 (Q6NVG1; by similarity); Mboat1, Membrane-bound glycerophospholipid O-acyltransferase 1 (Q8BH98; physiological direction left-to-right; experimental; PMID:18287005); Lpcat3, Lysophospholipid acyltransferase 5 (Q91V01; physiological direction left-to-right; experimental; PMID:18287005)
- Saccharomyces cerevisiae (strain ATCC 204508 / S288c) (Baker's yeast): ALE1, Lysophospholipid acyltransferase (Q08548; experimental; PMID:17890783)
- Bos taurus (Bovine): LPCAT3, Lysophospholipid acyltransferase 5 (Q3SZL3; physiological direction left-to-right; by similarity)
- Rattus norvegicus (Rat): Lpcat3, Lysophospholipid acyltransferase 5 (Q5FVN0; physiological direction left-to-right; by similarity)
- Xenopus laevis (African clawed frog): lpcat4, Lysophospholipid acyltransferase LPCAT4 (Q6DCK1)
- Xenopus tropicalis (Western clawed frog) (Silurana tropicalis): lpcat4, Lysophospholipid acyltransferase LPCAT4 (Q28C60)

Literature: PMID:18156367, PMID:18772128, PMID:17726007, PMID:18782225, PMID:18458083, PMID:19864461
